MNXR178750: TRANS-RXNAVI-26433.ce.brachyexp.CPD-3801_CPD-3801

Reaction: melibionic acid (MNXM61339) [side 1] = melibionic acid (MNXM61339) [side 2]
Mass and charge balanced. Transport between compartments.

The same reaction in each source database:
- ModelSEED rxn29418 (TRANS-RXNAVI-26433.ce.brachyexp.CPD-3801_CPD-3801): 6-O-alpha-D-galactopyranosyl-D-gluconic acid [outside] = 6-O-alpha-D-galactopyranosyl-D-gluconic acid [inside]
